Pathogenic mutations in proteins involved in the visual cycle
Retinoid dynamics in vision: from visual cycle biology to retina disease treatments. Jaclyn Swigris, et al. Pharmacol Ther. 2025 Sep;273(NA). PMC12352486, F3

The complexity of the retinoid isomerization metabolic pathway contributes to the diversity of inherited retinal diseases caused by inactivating mutations in its molecular components. Specific diseases associated with particular proteins are abbreviated and highlighted in red, including Leber congenital amaurosis (LCA), retinitis pigmentosa (RP), age-related macular degeneration (AMD), Stargardt disease type 1 (STGD1), FA, rod dystrophy (RD), congenital stationary night blindness (CSNB), Matthew-Wood syndrome (MWS), and Bothnia dystrophy (BD). Molecules that can be pharmacologically targeted to treat some of these diseases are highlighted in green. Created in part with BioRender (https://BioRender.com/6m2flsr)

Text mining of the figure suggests these Homo sapiens genes: STRA6, RBP4, RPE65, RDH5, LRAT, RBP1, RDH12
